Pathway figure: Canonical pathways form groups for each individual protein
Paper: Proteomic anaysis of aged microglia: shifts in transcription, bioenergetics, and nutrient response. Antwoine Flowers, et al. J Neuroinflammation. 2017;14:96. PMC5415769, F2
Possible Homo sapiens genes, matched automatically to the figure's text: PRDX1, HLA-A, LAMP2, TUBB, LAMP1, ATP6V0D1, ATP6V1A, TCIRG1, ATP6V1C1, CDC42, ACTR2, MAPK14, MYL6, PAK2, FCER1G, ARPC3, TLN1, PLD4, ARPC2, PTPRC, SNRNP200, HNRNPC, PLCG2, PRPF40A, PRPF3, PRPF8, SH3GLB1, ARRB1, MYO1E, APOE, ARPC5, RHO, MYH9, SOD2, CAT, UQCRC1, UQCRC2, COX7A2, VDAC1, COX6C, NDUFA7, HSD17B10, SDHA, NDUFB3, COX6B1, OGDH, MDH1, GCLM, CBR1, FTL, GSTO1, CCT7, PPIB, FTH1, HADHB, ECHS1, HADHA, IVD, DBT, OXCT1, HMGCL, PNP, LBR, TGFB1, INSR, B2M, INPP5D, RICTOR, SOCS1, DYNC1H1, STAT3, PPARA, MTOR, IFNG, APP, AKR1A1, MKNK1, NR3C1, TP53, PPARG, MYC, ESR1, TFEB
Possible Mus musculus genes, matched automatically to the figure's text: Prdx1, Lamp2, Lamp1, Atp6v0d1, Atp6v1a, Tcirg1, Atp6v1c1, Cdc42, Actr2, Mapk14, Myl6, Pak2, Fcer1g, Arpc3, Tln1, Pld4, Arpc2, Ptprc, Snrnp200, Hnrnpc, Plcg2, Prpf40a, Prpf3, Prpf8, Sh3glb1, Arrb1, Myo1e, Apoe, Arpc5, Rho, Myh9, Sod2, Cat, Uqcrc1, Uqcrc2, Cox7a2, Vdac1, Cox6c, Ndufa7, Hsd17b10, Sdha, Ndufb3, Cox6b1, Ogdh, Mdh1, Gclm, Cbr1, Gsto1, Cct7, Ppib, Fth1, Hadhb, Echs1, Hadha, Ivd, Dbt, Oxct1, Hmgcl, Pnp, Lbr, Tgfb1, Insr, B2m, Inpp5d, Rictor, Socs1, Dync1h1, Stat3, Ppara, Mtor, Ins1, Ifng, App, Igf1r, Akr1a1, Mknk1, Nr3c1, Pparg, Myc, Esr1, Tfeb

Caption: Canonical pathways form groups for each individual protein. The table on the left contains the name of each pathway in the cluster, as well as the proteins for which the pathway enriches. To illustrate the interrelationships of the proteins in each cluster with upstream regulators determined by IPA, the proteins that enriched for the pathways in clusters 1, 2, and 3 as well as upstream regulators were visualized as a network using IPA. Downstream proteins that were detected in the proteomics experiment are denoted by fold change and p values beneath them. Red color indicates an upregulation and green a downregulation with color intensity related to expression value. Upstream regulators are listed in the table to the right of the figure and contain the downstream proteins effected. Upstream regulator are colored with orange (upregulation) or blue (downregulation). The lines connecting various proteins are meant to describe the predicted effect that the observed change has on that particular relationship. A blue line would suggest that due to the differential expression of the upstream protein, it is having an inhibitory effect on the downstream target. With this graphic representation of the networks, the complex interactions and nodes of intersection can be presented. For example, note that RICTOR, one of the top upstream regulators identified, is central to both clusters 1 and 2
